Pathway figure: Liquid Movement Across the Surface Epithelium of Large Airways
Paper: Liquid Movement Across the Surface Epithelium of Large Airways. Lucy A. Chambers, et al. Respir Physiol Neurobiol. ;159(3):256-270. PMC2696130, Figure 3
Text mining of the figure suggests these Homo sapiens genes: ASL, ADO, CFTR

Caption: A, in normal airways under high volume conditions, any soluble regulatory molecules such as adenosine (ADO) or secreted protease inhibitors are diluted to such an extent that CFTR is inactive and anion secretion does not occur and ENaC is near to fully active, leading to Na+-led isotonic ASL absorption with Cl- following through the paracellular pathway. B, as ASL volume diminishes, adenosine accumulate in the ASL sufficiently to activate CFTR (likely by stimulation of A2B adenosine receptors) and protease inhibitors (red circles) are secreted to mostly inactivate ENaC via inhibition of channel-activating proteases (CAPS). This leads to a steady state ASL height which approximates the height of outstretched cilia (7 μm) which is maintained by continued anion secretion through CFTR that is offset by a moderate amount of Na+ absorption through ENaC. C, to confirm that steady state ASL height is maintained by active ion transport, bumetanide can be applied serosally to block Cl- entry into the epithelia which is predicted to result in ASL collapse to CF levels (i.e. 3-4 μm). N.B., ASL HCO3- (< 10 mM) is insufficient to maintain a suitable ASL height in the absence of Cl-secretion. D, the physiological inhibition of ENaC with time is also required for maintenance of a steady-state ASL height and addition of a cationophore (nystatin) allows unregulated Na+-led ASL absorption to occur which is also predicted to cause ASL collapse.
